Graphic conclusion
High Glucose Promotes Epithelial-Mesenchymal Transition, Migration and Invasion in A20 Murine Diffuse Large B-Cell Lymphoma Cells Through Increased Expression of High Mobility Group AT-Hook 2 (HMGA2). Ya Wang, et al. Med Sci Monit. 2019;25:3860-3868. PMC6545067, F6

Graphic conclusion. High glucose upregulates HMGA2 to regulate the Wnt/β-catenin signaling pathway and induces epithelial-mesenchymal transition (EMT), further promoting invasion and metastasis in diffuse large B-cell lymphoma (DLBCL).

Candidate Homo sapiens genes, from OCR of the figure and alias matching: HMGA2, CTNNB1, CCND1
